Metabolic engineering of Yarrowia lipolytica for scutellarin production
Metabolic engineering of Yarrowia lipolytica for scutellarin production. Yina Wang, et al. Synth Syst Biotechnol. 2022 Sep;7(3):958-964. PMC9184295, F1

Metabolic pathway for scutellarin synthesis from glucose in Yarrowia lipolytica. Abbreviations: PAL, phenylalanine ammonia-lyase; C4H, cinnamate-4-hydroxylase; 4CL, 4-coumaroyl-CoA ligase; CHS, chalcone synthase; CHI, chalcone isomerase; FSII, flavone synthase II; F6H, flavone-6-hydroxylase; ATR2, cytochrome P450 reductase; F7GAT, flavonoid-7-O-glucuronosyltransferase; UDPGDH, UDP-glucose dehydrogenase. Multiple arrows represent multiple enzymatic steps, red genes describe the introduced artificial pathway. In this study, PAL and C4H from A. thaliana or E. breviscapus, 4CL from A. thaliana or E. breviscapus, CHS from H. androsaemum or E. breviscapus, ATR2 from A. thaliana, F6H from E. breviscapus, Scutellaria baicalensis Georgi, Scutellaria barbata D. Don, C. canadensis and C. cardunculus.
